Caption: Glycolysis, Stickland fermentation, TCA cycle, Wood–Ljungdahl pathway, and SCFA synthesis are underlined and presented in a simplified version for clarity; adapted from []. Selected precursors, intermediates, and end products of these pathways are labeled with the major precursors and intermediates relevant for SCFA-centric metabolism in C. difficile. Pathways resulting in net generation of NADH (red), NAD (blue), or ATP (green) are indicated. SCFA, short chain fatty acid; TCA, tricarboxylic acid.
Paper: A short chain fatty acid–centric view of Clostridioides difficile pathogenesis. Anna L. Gregory, et al. PLoS Pathog. 2021 Oct;17(10):e1009959. PMC8530303, F2
Pathway figure: C. difficile metabolism with a focus on SCFA synthesis
